SynGO synapse annotation of Rpl23
Organism: Mus musculus
Type: Gene Ontology causal activity model
Rationale: 14/5/2018 Pim rule: NAS_CPLX_1 rationale: Polyribosomes are present in dendritic spines (PMID:12165474, electron microscopy). RL23 is a generally accepted constituent of the ribosome. No functions of RL23 are known independent from the ribosomal complex. Inference to term 'ribosome (GO:0005840)' part_of 'postsynapse (GO:0098794)' is trivial. C_ref CC: PMID:12165474 (dendritic spine head) P_inf CC: SynGO ID #3156 P_inf CC additional: - Biesemann et al.(2014), PMID:24413018, TableS1, prep:synapse - Collins et al.(2006), PMID:16635246, consensus, prep:psd - Distler et al.(2014), PMID:25211037, Table S1, prep:synapse Complex membership: RL23protein is a fixed member of the 60S ribosomal subunit complex. - Shown in crystal structure (PMID:28138070, see Fig.1, name: ul14) - GO annotations to 'structural constituent of ribosome' (ISO and IEA). Experimental description: "In-depth protein profiling of the postsynaptic density from mouse hippocampus using data-independent acquisition proteomics."

Annotated activities:
1. activity of Rpl23 [author statement without traceable support: PMID 25211037]
   occurs in: ribosome (part of postsynapse) [PMID 25211037]

Gene products: Rpl23